Data on one enzyme class from the literature (BRENDA)

Collins, D.C.; Jirku, H.; Layne, D.S. Steroid N-acetylglucosaminyl transferase. Localization and some properties of the enzyme in rabbit tissues (1968), J. Biol. Chem., 243, 2928-2933.
Organisms: Oryctolagus cuniculus
Natural substrates and products: 17alpha-estradiol-3-glucuronoside + UDP-N-acetylglucosamine -> UDP + 17alpha-(N-acetyl-D-glucosaminyl)-estradiol 3-D-glucuronoside
Substrates and products: 16,17-epiestriol-3-D-glucuronoside + UDP-N-acetylglucosamine -> ?; 16-epiestriol-3-D-glucuronoside + UDP-N-acetylglucosamine -> UDP + 16-(N-acetyl-D-glucosaminyl)-epiestriol 3-D-glucuronoside; 17alpha-estradiol-3-D-glucuronoside + UDP-N-acetylglucosamine -> UDP + 17alpha-(N-acetyl-D-glucosaminyl)-estradiol 3-D-glucuronoside; high specificity for the 17alpha-hydroxyl group on phenolic steroids which are already attached through position 3 to glucosiduronic acid, overview
Inhibitors (-): Butanol-1; diethylstilbestrol; estrone; ethanol; eugenol (i.e. 2-methoxy-4-(2-propenyl)phenol)
KM: 0.0684 mM for UDP-N-acetylglucosamine; 0.168 mM for 17alpha-Estradiol-3-glucuronoside
Localisation: microsome
Source tissue: kidney; large intestine; liver; small intestine
pH optimum: 8
Storage: -10°C, half-life 25 days

Labow, R.S.; Williamson, D.G.; Layne, D.S. Effect of proteases and of crude phospholipases on steroid glycosyltransferases from rabbit liver (1973), Biochemistry, 12, 1548-1551.
Organisms: Oryctolagus cuniculus
Substrates and products: 17alpha-estradiol-3-D-glucuronoside + UDP-N-acetylglucosamine -> UDP + 17alpha-(N-acetyl-D-glucosaminyl)-estradiol 3-D-glucuronoside
Inhibitors (-): chymotrypsin; Phospholipase C; Trypsin
Localisation: microsome
Source tissue: liver

Enzyme: EC 2.4.1.39: steroid N-acetylglucosaminyltransferase.
Synonyms: acetylglucosaminyltransferase, hydroxy steroid, hydroxy steroid acetylglucosaminyltransferase, steroid acetylglucosaminyltransferase, uridine diphosphoacetylglucosamine-steroid acetylglucosaminyltransferase